SPRY3: innate immunity interactions
Curated in InnateDB. Organism: Homo sapiens.

GRB2 interacts with SPRY3 (physical association). anti bait coimmunoprecipitation, epithelial cell, embryonic kidney cell line, PMID 16339969
SOS1 interacts with SPRY3 (physical association). anti bait coimmunoprecipitation, epithelial cell, embryonic kidney cell line, PMID 16339969
SPRY2 interacts with SPRY3 (physical association). anti tag coimmunoprecipitation, epithelial cell, embryonic kidney cell line, PMID 16339969
SPRY3 interacts with Spry1 (physical association). anti tag coimmunoprecipitation, epithelial cell, embryonic kidney cell line, PMID 16339969
SPRY3 interacts with Spry4 (physical association). anti tag coimmunoprecipitation, epithelial cell, embryonic kidney cell line, PMID 16339969
SPRY3 physically associates with SPRY3 (physical association; SPRY3 as self, SPRY3 as self). anti tag coimmunoprecipitation, epithelial cell, embryonic kidney cell line, PMID 16339969